Dync1li1 (MGI:MGI:2135610)
Organism: Mus musculus
Type: Gene Ontology causal activity model

Annotated activities:
- Dync1li1 has microtubule motor activity [PMID 11243854]
- Dync1li1 acts causally upstream of or within microtubule-based movement [PMID 11243854]
Other statements:
- Dync1li1 (part of cytoplasmic dynein complex) [PMID 11243854]